Caption: The regulatory network of B. subtilis biofilm formation. Several subnetworks are intertwined to trigger (arrows) or repress (T-bars) the expression of matrix genes involved in biofilm formation. A complex of four kinases (KinA, KinB, KinC, KinD) are activated in response to certain environmental stresses (such as temperature, high iron, oxygen concentration, hydrodynamic effects and food matrix composition). KinA and KinB are activated in response to impaired respiration in cytoplasm, KinC is activated via surfactin production and KinD is activated by glycerol, manganese and l-malic acid production. These sensor kinases initiate the activation of Spo0A through phosphorylation mediating the regulatory pathway for the expression of several matrix genes. Spo0Ã P govern an antirepressor SinI under SinR that derepresses the expression of matrix genes. In addition, SinR represses the regulatory gene slrR. SlrR binds to SinR and forms a heterodimeric complex, which leads to the transcription of the epsA-O and tapA-SipW-tasA operons, resulting in biofilm formation. Similar to SinI, the slrA gene is a paralogous antirepressor for SinR and is repressed by YwcC. Another subnetwork DegU on phosphorylation trigger the transcription of bslA indirectly, which encodes the BslA protein that construct hydrophobic coat over the biofilm. DegU trigger the activation of pgs operon directly that encodes enzymes that catalyze the synthesis of γ-PGA, which enhances biofilm robustness, for more detail see Ref. [].
Paper: Advances in engineered Bacillus subtilis biofilms and spores, and their applications in bioremediation, biocatalysis, and biomaterials. Muhammad Zubair Mohsin, et al. Synth Syst Biotechnol. 2021 Sep;6(3):180-191. PMC8332661, F2
Pathway figure: Advances in engineered Bacillus subtilis biofilms and spores, and their applications in bioremediation, biocatalysis, and biomaterials
